Relations of Homo sapiens MACROH2A2 in Comparative Toxicogenomics Database, through Pathway Commons
Pathway Commons computed the links between genes from records about chemicals. Many just mean that two genes share a chemical or a treatment in the cited papers.

MACROH2A2 has its expression controlled by FGF2 [PMID 37664457]; NOG [PMID 27188386].
MACROH2A2 is affected by (-)-epigallocatechin 3-gallate [PMID 22079256]; Arsenic Trioxide [PMID 22521957]; Copper [PMID 20971185]; N(alpha)-methyl-L-tryptophan [PMID 31054353]; Selenium [PMID 19244175]; Vitamin E [PMID 19244175]; all-trans-retinoic acid [PMID 33167477]; aristolochic acid A [PMID 33212167]; benzo[a]pyrene [PMID 27901495]; bisphenol A [PMID 31601247, 37567409]; chromium(6+) [PMID 30690063]; copper(II) sulfate [PMID 19549813]; cyclosporin A [PMID 25562108]; dorsomorphin [PMID 27188386]; doxorubicin [PMID 29803840]; entinostat [PMID 26272509, 27188386]; fonofos [PMID 22847954]; fulvestrant [PMID 31601247]; ivermectin [PMID 32959892]; paracetamol [PMID 29067470, 33387578]; parathion [PMID 22847954]; potassium chromate [PMID 22079256, 22714537]; propionic acid [PMID 31526819]; sodium arsenite [PMID 22714537, 29301061, 29361514]; terbufos [PMID 22847954].
MACROH2A2 is affected by urethane [PMID 28818685]; valproic acid [PMID 23179753, 25979313, 28001369, 29154799].